Wajima2009_BloodCoagulation_warfarin_heparin (BioModels BIOMD0000000340)

Organism: Homo sapiens
Publication: PMID 19516255
Annotated as: GO:0030193, DOID:12259

This model is from the article:
A comprehensive model for the humoral coagulation network in humans.
Wajima T, Isbister GK, Duffull SB. Clinical Pharmacology and therapeuticsVolume 86, Issue 3, 10 June 2009, EPub 19516255,
Abstract:
Coagulation is an important process in hemostasis and comprises a complicated interaction of multiple enzymes and proteins. We have developed a mechanistic quantitative model of the coagulation network. The model accurately describes the time courses of coagulation factors following in vivo activation as well as in vitro blood coagulation tests of prothrombin time (PT, often reported as international normalized ratio (INR)) and activated partial thromboplastin time (aPTT). The model predicts the concentration-time and time-effect profiles of warfarin, heparins, and vitamin K in humans. The model can be applied to predict the time courses of coagulation kinetics in clinical situations (e.g., hemophilia) and for biomarker identification during drug development. The model developed in this study is the first quantitative description of the comprehensive coagulation network.

Compartments: compartment_1 (size 1)

Species
- IIa: initial 0; UniProt P00734 F2
- VIII: initial 0.7; UniProt P00451 F8
- VIIIa: initial 0; UniProt P00451 F8
- APC_PS: initial 0; UniProt P04070 PROC; UniProt P07225 PROS1
- IX: initial 89.6; UniProt P00740 F9
- IXa: initial 0; UniProt P00740 F9
- XIa: initial 0; UniProt P03951 F11
- XI: initial 30.6; UniProt P03951 F11
- XIIa: initial 0; UniProt P00748 F12
- VII: initial 10; UniProt P08709 F7
- VIIa: initial 0; UniProt P08709 F7
- X: initial 174.3; UniProt P00742 F10
- Xa: initial 0; UniProt P00742 F10
- IXa_VIIIa: initial 0; UniProt P00740 F9; UniProt P00451 F8
- V: initial 26.7; UniProt P12259 F5
- Va: initial 0; UniProt P12259 F5
- II: initial 1394.4; UniProt P00734 F2
- F: initial 0; UniProt P02671 FGA; UniProt P02679 FGG; UniProt P02675 FGB
- Fg: initial 8945.5; UniProt P02671 FGA; UniProt P02679 FGG; UniProt P02675 FGB
- DP: initial 0; fixed
- P: initial 0; UniProt P00747 PLG
- XF: initial 0; UniProt P02671 FGA; UniProt P02679 FGG; UniProt P02675 FGB
- XIII: initial 70.3; UniProt P00488 F13A1; UniProt P05160 F13B
- Pg: initial 2154.3; UniProt P00747 PLG
- APC: initial 0; UniProt P04070 PROC
- IIa_Tmod: initial 0; UniProt P07204 THBD; UniProt P00734 F2
- PC: initial 60; UniProt P04070 PROC
- Tmod: initial 50; UniProt P07204 THBD
- TF: initial 0; UniProt P13726 F3
- VIIa_TF: initial 0; UniProt P13726 F3; UniProt P08709 F7
- VII_TF: initial 0; UniProt P13726 F3; UniProt P08709 F7
- Xa_TFPI: initial 0; UniProt P00742 F10; UniProt P10646 TFPI
- TFPI: initial 2.5; UniProt P10646 TFPI
- PS: initial 300; UniProt P07225 PROS1
- VKH2: initial 0.1; CHEBI:28384
- Va_Xa: initial 0; UniProt P12259 F5; UniProt P00742 F10
- CA: initial 0
- XII: initial 375; UniProt P00748 F12
- K: initial 0; UniProt P03952 KLKB1
- ATIII_Heparin: initial 0; CHEBI:28304; UniProt P01008 SERPINC1
- Xa_ATIII_Heparin: initial 0; CHEBI:28304; UniProt P00742 F10; UniProt P01008 SERPINC1
- VK: initial 1; CHEBI:28384
- C_warf: initial 0; fixed; CHEBI:10033
- VKO: initial 0.1; CHEBI:28384
- Pk: initial 450; UniProt P03952 KLKB1
- FDP: initial 0; UniProt P02671 FGA; UniProt P02679 FGG; UniProt P02675 FGB
- D: initial 0
- TAT: initial 0; UniProt P00734 F2; UniProt P01008 SERPINC1
- VIIa_TF_Xa_TFPI: initial 0; UniProt P13726 F3; UniProt P00742 F10; UniProt P08709 F7; UniProt P10646 TFPI
- XIIIa: initial 0; UniProt P00488 F13A1
- IIa_ATIII_Heparin: initial 0; CHEBI:28304; UniProt P01008 SERPINC1; UniProt P00734 F2
- IXa_ATIII_Heparin: initial 0; CHEBI:28304; UniProt P00740 F9; UniProt P01008 SERPINC1
- A_warf: initial 0; fixed; CHEBI:10033
- VK_p: initial 115.475; CHEBI:28384

Reactions
1. r1 : VIII => VIIIa
   essential activator: IIa
   rate = compartment_1 * Hyperbolic_rate_law(v, VIII, IIa, k)
   with v = 50000, k = 1e-06
2. r2 : VIIIa => (nothing)
   essential activator: APC_PS
   rate = compartment_1 * Hyperbolic_rate_law(v, VIIIa, APC_PS, k)
   with v = 50, k = 1
3. r3 : IX => IXa
   essential activator: XIa
   rate = compartment_1 * Hyperbolic_rate_law(v, IX, XIa, k)
   with v = 7, k = 10
4. r4 : XI => XIa
   essential activator: XIIa
   rate = compartment_1 * Hyperbolic_rate_law(v, XI, XIIa, k)
   with v = 7, k = 1
5. r5 : XI => XIa
   essential activator: IIa
   rate = compartment_1 * Hyperbolic_rate_law(v, XI, IIa, k)
   with v = 10, k = 10
6. r6 : VII => VIIa
   essential activator: IIa
   rate = compartment_1 * Hyperbolic_rate_law(v, VII, IIa, k)
   with v = 0.1, k = 10
7. r7 : X => Xa
   essential activator: IXa
   rate = compartment_1 * Hyperbolic_rate_law(v, X, IXa, k)
   with v = 0.02, k = 10
8. r8 : X => Xa
   essential activator: IXa_VIIIa
   rate = compartment_1 * Hyperbolic_rate_law(v, X, IXa_VIIIa, k)
   with v = 2, k = 0.1
9. r9 : X => Xa
   essential activator: VIIa
   rate = compartment_1 * Hyperbolic_rate_law(v, X, VIIa, k)
   with v = 1e-09, k = 10
10. r10: V => Va
   essential activator: IIa
   rate = compartment_1 * Hyperbolic_rate_law(v, V, IIa, k)
   with v = 50000, k = 10
11. r11: Va => (nothing)
   essential activator: APC_PS
   rate = compartment_1 * Hyperbolic_rate_law(v, Va, APC_PS, k)
   with v = 50, k = 1
12. r12: II => IIa
   essential activator: Va_Xa
   rate = compartment_1 * Hyperbolic_rate_law(v, II, Va_Xa, k)
   with v = 100, k = 10
13. r13: II => IIa
   essential activator: Xa
   rate = compartment_1 * Hyperbolic_rate_law(v, II, Xa, k)
   with v = 9, k = 500
14. r14: Fg => F
   essential activator: IIa
   rate = compartment_1 * Hyperbolic_rate_law(v, Fg, IIa, k)
   with v = 20000, k = 0.5
15. r15: Fg => FDP
   essential activator: P
   rate = compartment_1 * Hyperbolic_rate_law(v, Fg, P, k)
   with v = 500, k = 500
16. r16: F => XF
   essential activator: XIIIa
   rate = compartment_1 * Hyperbolic_rate_law(v, F, XIIIa, k)
   with v = 7, k = 10
17. r17: F => FDP
   essential activator: P
   rate = compartment_1 * Hyperbolic_rate_law(v, F, P, k)
   with v = 7, k = 10
18. r18: XF => D
   essential activator: P
   rate = compartment_1 * Hyperbolic_rate_law(v, XF, P, k)
   with v = 7, k = 100
19. r19: XF => D
   essential activator: APC_PS
   rate = compartment_1 * Hyperbolic_rate_law(v, XF, APC_PS, k)
   with v = 1, k = 1
20. r20: XIII => XIIIa
   essential activator: IIa
   rate = compartment_1 * Hyperbolic_rate_law(v, XIII, IIa, k)
   with v = 7, k = 1
21. r21: Pg => P
   essential activator: IIa
   rate = compartment_1 * Hyperbolic_rate_law(v, Pg, IIa, k)
   with v = 7, k = 5000
22. r22: Pg => P
   essential activator: F
   rate = compartment_1 * Hyperbolic_rate_law(v, Pg, F, k)
   with v = 5, k = 10000
23. r23: Pg => P
   essential activator: APC_PS
   rate = compartment_1 * Hyperbolic_rate_law(v, Pg, APC_PS, k)
   with v = 2, k = 1
24. r24: PC => APC
   essential activator: IIa_Tmod
   rate = compartment_1 * Hyperbolic_rate_law(v, PC, IIa_Tmod, k)
   with v = 7, k = 1
25. r25: Va_Xa => (nothing)
   essential activator: APC_PS
   rate = compartment_1 * Hyperbolic_rate_law(v, Va_Xa, APC_PS, k)
   with v = 2, k = 1
26. r26: IXa + VIIIa => IXa_VIIIa
   rate = compartment_1 * Irreversible_association(IXa, VIIIa, c)
   with c = 0.01
27. r27: Va + Xa => Va_Xa
   rate = compartment_1 * Irreversible_association(Va, Xa, c)
   with c = 0.5
28. r28: IIa + Tmod => IIa_Tmod
   rate = compartment_1 * Irreversible_association(IIa, Tmod, c)
   with c = 0.5
29. r29: VIIa + TF => VIIa_TF
   rate = compartment_1 * Irreversible_association(VIIa, TF, c)
   with c = 0.5
30. r30: VII + TF => VII_TF
   rate = compartment_1 * Irreversible_association(VII, TF, c)
   with c = 0.1
31. r31: VIIa_TF + Xa_TFPI => VIIa_TF_Xa_TFPI
   rate = compartment_1 * Irreversible_association(VIIa_TF, Xa_TFPI, c)
   with c = 0.5
32. r32: Xa + TFPI => Xa_TFPI
   rate = compartment_1 * Irreversible_association(Xa, TFPI, c)
   with c = 0.5
33. r33: VII_TF => VIIa_TF
   essential activator: Xa
   rate = compartment_1 * Hyperbolic_rate_law(v, VII_TF, Xa, k)
   with v = 70, k = 1
34. r34: X => Xa
   essential activator: VIIa_TF
   rate = compartment_1 * Hyperbolic_rate_law(v, X, VIIa_TF, k)
   with v = 900, k = 200
35. r35: IX => IXa
   essential activator: VIIa_TF
   rate = compartment_1 * Hyperbolic_rate_law(v, IX, VIIa_TF, k)
   with v = 70, k = 1
36. r36: VII_TF => VIIa_TF
   essential activator: TF
   rate = compartment_1 * Hyperbolic_rate_law(v, VII_TF, TF, k)
   with v = 1000, k = 1
37. r37: APC + PS => APC_PS
   rate = compartment_1 * Irreversible_association(APC, PS, c)
   with c = 0.5
38. r38: VII => VIIa
   essential activator: Xa
   rate = compartment_1 * Hyperbolic_rate_law(v, VII, Xa, k)
   with v = 1, k = 10
39. r39: VII => VIIa
   essential activator: VIIa_TF
   rate = compartment_1 * Hyperbolic_rate_law(v, VII, VIIa_TF, k)
   with v = 1, k = 10
40. r40: VII => VIIa
   essential activator: IXa
   rate = compartment_1 * Hyperbolic_rate_law(v, VII, IXa, k)
   with v = 0.2, k = 10
41. r41: XII => XIIa
   essential activator: CA
   rate = compartment_1 * Hyperbolic_rate_law(v, XII, CA, k)
   with v = 7, k = 1
42. r42: XII => XIIa
   essential activator: K
   rate = compartment_1 * Hyperbolic_rate_law(v, XII, K, k)
   with v = 70, k = 1
43. r43: Pk => K
   essential activator: XIIa
   rate = compartment_1 * Hyperbolic_rate_law(v, Pk, XIIa, k)
   with v = 7, k = 1
44. r44: IIa + ATIII_Heparin => IIa_ATIII_Heparin
   rate = compartment_1 * Irreversible_association(IIa, ATIII_Heparin, c44)
45. r45: Xa + ATIII_Heparin => Xa_ATIII_Heparin
   rate = compartment_1 * Irreversible_association(Xa, ATIII_Heparin, c45)
46. r46: IXa + ATIII_Heparin => IXa_ATIII_Heparin
   rate = compartment_1 * Irreversible_association(IXa, ATIII_Heparin, c46)
47. r47: VK => VKH2
   modifier: C_warf (lowers the rate)
   rate = compartment_1 * Warfarin_inhibited_first_order_kinetics(I_max, C_warf, IC50, VK, d_VK2)
48. r48: VKO => VK
   modifier: C_warf (lowers the rate)
   rate = compartment_1 * Warfarin_inhibited_first_order_kinetics(I_max, C_warf, IC50, VKO, d_VKO)
49. pII_VKH2: (nothing) => II
   modifier: VKH2 (raises the rate)
   rate = compartment_1 * VKH2mediated_factor_production(d_II, II0, VKH2, VKH20)
50. pVII_VKH2: (nothing) => VII
   modifier: VKH2 (raises the rate)
   rate = compartment_1 * VKH2mediated_factor_production(d_VII, VII0, VKH2, VKH20)
51. pIX_VKH2: (nothing) => IX
   modifier: VKH2 (raises the rate)
   rate = compartment_1 * VKH2mediated_factor_production(d_IX, IX0, VKH2, VKH20)
52. pX_VKH2: (nothing) => X
   modifier: VKH2 (raises the rate)
   rate = compartment_1 * VKH2mediated_factor_production(d_X, X0, VKH2, VKH20)
53. pPC_VKH2: (nothing) => PC
   modifier: VKH2 (raises the rate)
   rate = compartment_1 * VKH2mediated_factor_production(d_PC, PC0, VKH2, VKH20)
54. pPS_VKH2: (nothing) => PS
   modifier: VKH2 (raises the rate)
   rate = compartment_1 * VKH2mediated_factor_production(d_PS, PS0, VKH2, VKH20)
55. dFg: Fg => FDP
   rate = compartment_1 * d_Fg * Fg
56. dF: F => FDP
   rate = compartment_1 * k1 * F
   with k1 = 0.05
57. dXF: XF => D
   rate = compartment_1 * k1 * XF
   with k1 = 0.05
58. dII: II => (nothing)
   rate = compartment_1 * d_II * II
59. dIIa: IIa => TAT
   rate = compartment_1 * k1 * IIa
   with k1 = 67.4
60. dTF: TF => (nothing)
   rate = compartment_1 * k1 * TF
   with k1 = 0.05
61. dV: V => (nothing)
   rate = compartment_1 * d_V * V
62. dVa: Va => (nothing)
   rate = compartment_1 * k1 * Va
   with k1 = 20
63. dVII: VII => (nothing)
   rate = compartment_1 * d_VII * VII
64. dVIIa: VIIa => (nothing)
   rate = compartment_1 * k1 * VIIa
   with k1 = 20
65. dVIII: VIII => (nothing)
   rate = compartment_1 * d_VIII * VIII
66. dVIIIa: VIIIa => (nothing)
   rate = compartment_1 * k1 * VIIIa
   with k1 = 20
67. dX: X => (nothing)
   rate = compartment_1 * d_X * X
68. dXa: Xa => (nothing)
   rate = compartment_1 * k1 * Xa
   with k1 = 20
69. dIX: IX => (nothing)
   rate = compartment_1 * d_IX * IX
70. dIXa: IXa => (nothing)
   rate = compartment_1 * k1 * IXa
   with k1 = 20
71. dXII: XII => (nothing)
   rate = compartment_1 * d_XII * XII
72. dXIIa: XIIa => (nothing)
   rate = compartment_1 * k1 * XIIa
   with k1 = 20
73. dXIII: XIII => (nothing)
   rate = compartment_1 * d_XIII * XIII
74. dXIIIa: XIIIa => (nothing)
   rate = compartment_1 * k1 * XIIIa
   with k1 = 0.69
75. dPk: Pk => (nothing)
   rate = compartment_1 * d_Pk * Pk
76. dK: K => (nothing)
   rate = compartment_1 * k1 * K
   with k1 = 20
77. dPg: Pg => (nothing)
   rate = compartment_1 * d_Pg * Pg
78. dP: P => (nothing)
   rate = compartment_1 * k1 * P
   with k1 = 20
79. dPC: PC => (nothing)
   rate = compartment_1 * d_PC * PC
80. dAPC: APC => (nothing)
   rate = compartment_1 * k1 * APC
   with k1 = 20.4
81. dPS: PS => (nothing)
   rate = compartment_1 * d_PS * PS
82. dFDP: FDP => (nothing)
   rate = compartment_1 * k1 * FDP
   with k1 = 3.5
83. dD: D => (nothing)
   rate = compartment_1 * k1 * D
   with k1 = 0.1
84. dTFPI: TFPI => (nothing)
   rate = compartment_1 * d_TFPI * TFPI
85. dVIIa_TF: VIIa_TF => (nothing)
   rate = compartment_1 * k1 * VIIa_TF
   with k1 = 20
86. dVII_TF: VII_TF => (nothing)
   rate = compartment_1 * k1 * VII_TF
   with k1 = 0.7
87. dAPC_PS: APC_PS => (nothing)
   rate = compartment_1 * k1 * APC_PS
   with k1 = 20
88. dVa_Xa: Va_Xa => (nothing)
   rate = compartment_1 * k1 * Va_Xa
   with k1 = 20
89. dIXa_VIIIa: IXa_VIIIa => (nothing)
   rate = compartment_1 * k1 * IXa_VIIIa
   with k1 = 20
90. dTmod: Tmod => (nothing)
   rate = compartment_1 * d_Tmod * Tmod
91. dIIa_Tmod: IIa_Tmod => (nothing)
   rate = compartment_1 * k1 * IIa_Tmod
   with k1 = 20
92. dXa_TFPI: Xa_TFPI => (nothing)
   rate = compartment_1 * k1 * Xa_TFPI
   with k1 = 20
93. dVIIa_TF_Xa_TFPI: VIIa_TF_Xa_TFPI => (nothing)
   rate = compartment_1 * k1 * VIIa_TF_Xa_TFPI
   with k1 = 20
94. dTAT: TAT => (nothing)
   rate = compartment_1 * k1 * TAT
   with k1 = 0.2
95. dCA: CA => (nothing)
   rate = compartment_1 * k1 * CA
   with k1 = 0.05
96. dXIa: XIa => (nothing)
   rate = compartment_1 * k1 * XIa
   with k1 = 20
97. dVKH2: VKH2 => VKO
   rate = compartment_1 * d_VKH2 * VKH2
98. VK_transport: VK <=> VK_p
   rate = compartment_1 * (vitaminK_k12 * VK - vitaminK_k21_Vc * VK_p)
99. eHeparin: ATIII_Heparin => (nothing)
   rate = compartment_1 * heparin_ke * ATIII_Heparin
100. eHeparinXa: Xa_ATIII_Heparin => (nothing)
   rate = compartment_1 * heparin_ke * Xa_ATIII_Heparin
101. eHeparinIXa: IXa_ATIII_Heparin => (nothing)
   rate = compartment_1 * heparin_ke * IXa_ATIII_Heparin
102. eHeparinIIa: IIa_ATIII_Heparin => (nothing)
   rate = compartment_1 * heparin_ke * IIa_ATIII_Heparin
103. dXI: XI => (nothing)
   rate = compartment_1 * k1 * XI
   with k1 = 0.1
104. pXII: (nothing) => XII
   rate = compartment_1 * Factor_production(XII0, d_XII)
105. pVIII: (nothing) => VIII
   rate = compartment_1 * Factor_production(VIII0, d_VIII)
106. pXI: (nothing) => XI
   rate = compartment_1 * Factor_production(XI0, d_XI)
107. pV: (nothing) => V
   rate = compartment_1 * Factor_production(V0, d_V)
108. pFg: (nothing) => Fg
   rate = compartment_1 * Factor_production(Fg0, d_Fg)
109. pXIII: (nothing) => XIII
   rate = compartment_1 * Factor_production(XIII0, d_XIII)
110. pPg: (nothing) => Pg
   rate = compartment_1 * Factor_production(Pg0, d_Pg)
111. pTmod: (nothing) => Tmod
   rate = compartment_1 * Factor_production(Tmod0, d_Tmod)
112. pTFPI: (nothing) => TFPI
   rate = compartment_1 * Factor_production(TFPI0, d_TFPI)
113. pPk: (nothing) => Pk
   rate = compartment_1 * Factor_production(Pk0, d_Pk)
114. pVK: (nothing) => VK
   rate = compartment_1 * Factor_production(VK0, d_VK)
115. dVK: VK => (nothing)
   rate = compartment_1 * d_VK * VK
116. pHeparin: (nothing) => ATIII_Heparin
   rate = compartment_1 * Constant_flux_irreversible(heparin_infusion)

Rules and equations
- DP = FDP + D
- d(C_warf)/dt = warfarin_ka * A_warf / warfarin_Vd - warfarin_ke * C_warf
- d(A_warf)/dt = (-warfarin_ka) * A_warf

Functions
- Constant_flux_irreversible(v) = v
- Factor_production(initial, degradation) = initial * degradation
- Hyperbolic_rate_law(v, substrate, enzyme, k) = v * substrate * enzyme / (k + enzyme)
- VKH2mediated_factor_production(d_factor, factor_initial, VKH2, VKH2_initial) = d_factor * factor_initial * VKH2 / VKH2_initial
- Irreversible_association(s1, s2, c) = s1 * s2 / c
- Warfarin_inhibited_first_order_kinetics(Imax, Cwarf, IC50, substrate, degradation) = degradation * substrate * (1 - Imax * Cwarf / (IC50 + Cwarf))

Parameters
I_max = 1; IC50 = 0.34; II0 (II(0)) = 1394.4; VII0 (VII(0)) = 10; IX0 (IX(0)) = 89.6; X0 (X(0)) = 174.3; PC0 (PC(0)) = 60; PS0 (PS(0)) = 300; VKH20 (VKH2(0)) = 0.1; d_II = 0.01; d_VII = 0.12; d_IX = 0.029
d_X = 0.018; d_PC = 0.05; d_PS = 0.0165; vitaminK_Vc = 24; d_VK2 = 0.0228; d_VKH2 = 0.228; d_VKO = 0.228; VK0 (VK(0)) = 1; VKO0 (VKO(0)) = 0.1; vitaminK_k21_Vc (vitaminK_k21/Vc) = 0.000508333; vitaminK_k12 = 0.0587; heparin_ke = 0.693
warfarin_ka = 1; warfarin_Vd = 10; warfarin_CL = 0.2; warfarin_ke = 0.02; d_XII = 0.012; d_VIII = 0.058; d_XI = 0.1; d_V = 0.043; d_Fg = 0.032; d_XIII = 0.0036; d_Pg = 0.05; d_Tmod = 0.05
d_TFPI = 20; d_Pk = 0.05; XII0 (XII(0)) = 375; VIII0 (VIII(0)) = 0.7; XI0 (XI(0)) = 30.6; V0 (V(0)) = 26.7; Fg0 (Fg(0)) = 8945.5; XIII0 (XIII(0)) = 70.3; Pg0 (Pg(0)) = 2154.3; Tmod0 (Tmod(0)) = 50; TFPI0 (TFPI(0)) = 2.5; Pk0 (Pk(0)) = 450
R1 = 0.140845; R2 = 1; c44 = 0.119718; c45 = 0.85; c46 = 0.85; d_VK = 0.2052; warfarin_daily_dose = 4; heparin_infusion = 0; heparin_bolus = 0; heparin_infusion_duration_hr (heparin_infusion_duration [hr]) = 24

Initial assignments
- VIII = VIII0
- IX = IX0
- XI = XI0
- VII = VII0
- X = X0
- V = V0
- II = II0
- Fg = Fg0
- XIII = XIII0
- Pg = Pg0
- PC = PC0
- Tmod = Tmod0
- TFPI = TFPI0
- PS = PS0
- VKH2 = VKH20
- XII = XII0
- ATIII_Heparin = heparin_bolus
- VK = VK0
- VKO = VKO0
- Pk = Pk0
- VK_p = VK0 * vitaminK_k12 / vitaminK_k21_Vc
- d_VKH2 = d_VK2 * VK0 / VKH20
- d_VKO = d_VK2 * VK0 / VKO0
- vitaminK_k21_Vc = 0.0122 / vitaminK_Vc
- warfarin_ke = warfarin_CL / warfarin_Vd
- c44 = c45 * R1
- c46 = c45 * R2

Events
- warfarin_administration: when {time - 24 * ceiling(time / 24) if time < 0 xor 24 < 0; otherwise time - 24 * floor(time / 24)} > 1, set A_warf = A_warf + warfarin_daily_dose
- heparin_administration: when time > heparin_infusion_duration_hr, set heparin_infusion = 0